EC 3.4.21.4: trypsin (BRENDA) (part 10 of 19)
Reaction: preferential cleavage: Arg-/-, Lys-/-

KM (continued):
- 0.004 mM for 2-aminobenzoyl-AGGRYAGQ-(2,4-dinitrophenyl-ethylene diamine) (pH 8.5, 30°C); Periplaneta americana [Marana 2002]
- 0.004 mM for succinyl-Ala-Ala-Pro-Lys-7-amido-4-methylcoumarin (pH 8.0, 37°C, mutant enzyme D189S/DELTA223); Rattus norvegicus [Pal 2004]
- 0.004 mM for succinyl-Ala-Ala-Pro-Phe-7-amido-4-methylcoumarin (pH 8.0, 37°C, mutant enzyme D189S/DELTA223); Rattus norvegicus [Pal 2004]
- 0.0041 mM for 2-aminobenzoyl-AGGRFAGQ-(2,4-dinitrophenyl-ethylene diamine) (pH 8.5, 30°C); Periplaneta americana [Marana 2002]
- 0.0041 mM for o-aminobenzoyl-ATGRGAGQ-(2,4-dinitrophenyl-ethylene diamine) (at 30°C in 100 mM Tris-HCl buffer pH 8.5); Tenebrio molitor [Lopes 2006]
- 0.00421 mM for enhanced green fluorescent protein-T1nb (in 10 mM Tris, 20 mM CaCl2, pH 7.4, at 37°C); Homo sapiens [Chen 2009]
- 0.0043 mM for 2-aminobenzoyl-AGGRTAGQ-(2,4-dinitrophenyl-ethylene diamine) (pH 8.5, 30°C); Periplaneta americana [Marana 2002]
- 0.0044 mM for tosyl-Gly-Pro-Arg-7-amido-4-methylcoumarin (pH 7.6, mutant enzyme T190A); Streptomyces griseus [Page 2003]
- 0.0049 mM for Abz-RNFK-EDDnp (pH 8.0, 25°C); Colossoma macropomum [Marcuschi 2010]
- 0.005 mM for o-aminobenzoyl-AAGRGAGQ-(2,4-dinitrophenyl-ethylene diamine) (at 30°C in 100 mM Tris-HCl buffer pH 8.5); Diatraea saccharalis [Lopes 2006]
- 0.0051 mM for 2-aminobenzoyl-AGSRGAGQ-(2,4-dinitrophenyl-ethylene diamine) (pH 8.5, 30°C); Periplaneta americana [Marana 2002]
- 0.0053 mM for o-aminobenzoyl-AGERGAGQ-(2,4-dinitrophenyl-ethylene diamine) (at 30°C in 100 mM Tris-HCl buffer pH 8.5); Tenebrio molitor [Lopes 2006]
- 0.0053 mM for o-aminobenzoyl-AGKRGAGQ-(2,4-dinitrophenyl-ethylene diamine) (at 30°C in 100 mM Tris-HCl buffer pH 8.5); Musca domestica [Lopes 2006]
- 0.0056 mM for Abz-YRFK-EDDnp (pH 8.0, 25°C); Colossoma macropomum [Marcuschi 2010]
- 0.0057 mM for o-aminobenzoyl-ADGRGAGQ-(2,4-dinitrophenyl-ethylene diamine) (at 30°C in 100 mM Tris-HCl buffer pH 8.5); Tenebrio molitor [Lopes 2006]
- 0.0059 mM for 2-aminobenzoyl-AGGRIAGQ-(2,4-dinitrophenyl-ethylene diamine) (pH 8.5, 30°C); Periplaneta americana [Marana 2002]
- 0.006 mM for o-aminobenzoyl-AGGRGAGQ-(2,4-dinitrophenyl-ethylene diamine) (at 30°C in 100 mM Tris-HCl buffer pH 8.5); Musca domestica [Lopes 2006]
- 0.006 mM for o-aminobenzoyl-AGGRGYGQ-(2,4-dinitrophenyl-ethylene diamine) (at 30°C in 100 mM Tris-HCl buffer pH 8.5); Periplaneta americana [Lopes 2006]
- 0.0061 mM for benzyloxycarbonylglycyl-L-prolyl-L-arginine-4-methylcoumaryl-7-amide (wild-type enzyme, pH 8.0, 37°C); Streptomyces omiyaensis [Uesugi 2011]
- 0.0061 mM for tosyl-Gly-Pro-Arg-7-amido-4-methylcoumarin (pH 7.6, mutant enzyme T190S); Streptomyces griseus [Page 2003]
- 0.0062 mM for 2-aminobenzoyl-AGGRNAGQ-(2,4-dinitrophenyl-ethylene diamine) (pH 8.5, 30°C); Periplaneta americana [Marana 2002]
- 0.0064 mM for o-aminobenzoyl-ANGRGAGQ-(2,4-dinitrophenyl-ethylene diamine) (at 30°C in 100 mM Tris-HCl buffer pH 8.5); Musca domestica [Lopes 2006]
- 0.0068 mM for Abz-HRFK-EDDnp (pH 8.0, 25°C); Colossoma macropomum [Marcuschi 2010]
- 0.0069 mM for Abz-ERFK-EDDnp (pH 8.0, 25°C); Colossoma macropomum [Marcuschi 2010]
- 0.007 mM for N-benzyloxycarbonyl-Gly-Pro-Arg 4-nitroanilide (pH 8.0, 25°C); Gadus morhua [Stefansson 2010]
- 0.007 mM for o-aminobenzoyl-AGGRGTGQ-(2,4-dinitrophenyl-ethylene diamine) (at 30°C in 100 mM Tris-HCl buffer pH 8.5); Periplaneta americana [Lopes 2006]
- 0.0071 mM for o-aminobenzoyl-AFGRGAGQ-(2,4-dinitrophenyl-ethylene diamine) (at 30°C in 100 mM Tris-HCl buffer pH 8.5); Diatraea saccharalis [Lopes 2006]
- 0.0073 mM for 2-aminobenzoyl-ADGRGAGQ-(2,4-dinitrophenyl-ethylene diamine) (pH 8.5, 30°C); Periplaneta americana [Marana 2002]
- 0.0074 mM for Abz-NRFK-EDDnp (pH 8.0, 25°C); Colossoma macropomum [Marcuschi 2010]
- 0.0074 mM for Abz-RQFK-EDDnp (pH 8.0, 25°C); Colossoma macropomum [Marcuschi 2010]
- 0.0074 mM for o-aminobenzoyl-AGGRGAGQ-(2,4-dinitrophenyl-ethylene diamine) (at 30°C in 100 mM Tris-HCl buffer pH 8.5); Periplaneta americana [Lopes 2006]
- 0.0077 mM for N-benzoyl-L-Arg ethyl ester; Streptomyces griseus [Olafson 1975]
- 0.0079 mM for o-aminobenzoyl-AKGRGAGQ-(2,4-dinitrophenyl-ethylene diamine) (at 30°C in 100 mM Tris-HCl buffer pH 8.5); Diatraea saccharalis [Lopes 2006]
- 0.008 mM for 2-aminobenzoyl-AGARGAGQ-(2,4-dinitrophenyl-ethylene diamine) (pH 8.5, 30°C); Periplaneta americana [Marana 2002]
- 0.008 mM for 2-aminobenzoyl-AGGRDAGQ-(2,4-dinitrophenyl-ethylene diamine) (pH 8.5, 30°C); Periplaneta americana [Marana 2002]
- 0.008 mM for o-aminobenzoyl-ALGRGAGQ-(2,4-dinitrophenyl-ethylene diamine) (at 30°C in 100 mM Tris-HCl buffer pH 8.5); Diatraea saccharalis [Lopes 2006]
- 0.0081 mM for Abz-RDFK-EDDnp (pH 8.0, 25°C); Colossoma macropomum [Marcuschi 2010]
- 0.0083 mM for o-aminobenzoyl-AGHRGAGQ-(2,4-dinitrophenyl-ethylene diamine) (at 30°C in 100 mM Tris-HCl buffer pH 8.5); Musca domestica [Lopes 2006]
- 0.0085 mM for 2-aminobenzoyl-AGGRSAGQ-(2,4-dinitrophenyl-ethylene diamine) (pH 8.5, 30°C); Periplaneta americana [Marana 2002]
- 0.0085 mM for M-diarginyl insulin (pH 8.0, 37°C); Bos taurus [Gardner 2013]
- 0.0089 mM for Abz-QRFK-EDDnp (pH 8.0, 25°C); Colossoma macropomum [Marcuschi 2010]
- 0.0089 mM for factor Xa (wild-type, pH 8.0, 25°C); Streptomyces griseus [Page 2006]
- 0.009 mM for N-benzyloxycarbonyl-Gly-Pro-Arg 4-nitroanilide (pH 9.0, 25°C); Gadus morhua [Stefansson 2010]
- 0.009 mM for o-aminobenzoyl-AGFRGAGQ-(2,4-dinitrophenyl-ethylene diamine) (at 30°C in 100 mM Tris-HCl buffer pH 8.5); Musca domestica [Lopes 2006]
- 0.009 mM for o-aminobenzoyl-AGGRGFGQ-(2,4-dinitrophenyl-ethylene diamine) (at 30°C in 100 mM Tris-HCl buffer pH 8.5); Periplaneta americana [Lopes 2006]
- 0.009 mM for o-aminobenzoyl-AGKRGAGQ-(2,4-dinitrophenyl-ethylene diamine) (at 30°C in 100 mM Tris-HCl buffer pH 8.5); Tenebrio molitor [Lopes 2006]
- 0.0091 mM for 2-aminobenzoyl-AGERGAGQ-(2,4-dinitrophenyl-ethylene diamine) (pH 8.5, 30°C); Periplaneta americana [Marana 2002]
- 0.0092 mM for GERGFFYTPKTRR (pH 8.0, 37°C); Bos taurus [Gardner 2013]
- 0.00927 mM for tert-butoxycarbonyl-L-Gln-L-Ala-L-Arg-7-amido-4-methylcoumarin (in 10 mM Tris, 20 mM CaCl2, pH 7.4, at 37°C); Homo sapiens [Chen 2009]
- 0.0096 mM for Nalpha-benzyloxycarbonyl-Lys-p-nitrophenyl ester (in presence of 20% methanol); Bos taurus [Compton 1986]
- 0.0098 mM for 2-aminobenzoyl-AGGRHAGQ-(2,4-dinitrophenyl-ethylene diamine) (pH 8.5, 30°C); Periplaneta americana [Marana 2002]
- 0.01 mM for 2-aminobenzoyl-AGTRGAGQ-(2,4-dinitrophenyl-ethylene diamine) (pH 8.5, 30°C); Periplaneta americana [Marana 2002]
- 0.01 mM for benzyloxycarbonyl-Lys p-nitrophenyl ester (alpha-trypsin); Bos taurus [Foucault 1974]
- 0.01 mM for o-aminobenzoyl-AEGRGAGQ-(2,4-dinitrophenyl-ethylene diamine) (at 30°C in 100 mM Tris-HCl buffer pH 8.5); Diatraea saccharalis [Lopes 2006]
- 0.01 mM for o-aminobenzoyl-AGGKGAGQ-(2,4-dinitrophenyl-ethylene diamine) (at 30°C in 100 mM Tris-HCl buffer pH 8.5); Tenebrio molitor [Lopes 2006]
- 0.01 mM for o-aminobenzoyl-AQGRGAGQ-(2,4-dinitrophenyl-ethylene diamine) (at 30°C in 100 mM Tris-HCl buffer pH 8.5); Diatraea saccharalis [Lopes 2006]
- 0.01 mM for Tos-L-Arg-OMe (at 15°C); Bos taurus [Toyota 2007]
- 0.01 mM for Tos-L-Arg-OMe (at 25°C); Bos taurus [Toyota 2007]
- 0.01 mM for Tos-L-Arg-OMe (at 5°C); Bos taurus [Toyota 2007]
- 0.0101 mM for tosyl-Gly-Pro-Arg-7-amido-4-methylcoumarin (pH 7.6, mutant enzyme T190S); Streptomyces griseus [Page 2003]
- 0.011 mM for 2-aminobenzoyl-AGQRGAGQ-(2,4-dinitrophenyl-ethylene diamine) (pH 8.5, 30°C); Periplaneta americana [Marana 2002]
- 0.011 mM for o-aminobenzoyl-AGGKGAGQ-(2,4-dinitrophenyl-ethylene diamine) (at 30°C in 100 mM Tris-HCl buffer pH 8.5); Musca domestica [Lopes 2006]
- 0.011 mM for o-aminobenzoyl-AGYRGAGQ-(2,4-dinitrophenyl-ethylene diamine) (at 30°C in 100 mM Tris-HCl buffer pH 8.5); Musca domestica [Lopes 2006]
- 0.012 mM for 2-aminobenzoyl-AGLRGAGQ-(2,4-dinitrophenyl-ethylene diamine) (at 30°C in 100 mM Tris-HCl buffer pH 8.5); Diatraea saccharalis [Lopes 2006]
- 0.012 mM for benzyloxycarbonylglycyl-L-prolyl-L-arginine-4-methylcoumaryl-7-amide (mutant L71Y/Q72R, pH 8.0, 37°C); Streptomyces griseus [Uesugi 2011]
- 0.012 mM for o-aminobenzoyl-AGLRGAGQ-(2,4-dinitrophenyl-ethylene diamine) (at 30°C in 100 mM Tris-HCl buffer pH 8.5); Musca domestica [Lopes 2006]
- 0.0129 mM for Abz-REFK-EDDnp (pH 8.0, 25°C); Colossoma macropomum [Marcuschi 2010]
- 0.0129 mM for tosyl-Gly-Pro-Arg-7-amido-4-methylcoumarin (pH 7.6, mutant enzyme T190A); Streptomyces griseus [Page 2003]
- 0.013 mM for MeOSuc-Ala-Ala-Arg 4-nitroanilide (pH 8.0, 25°C); Gadus morhua [Stefansson 2010]
- 0.013 mM for o-aminobenzoyl-AGGRGEGQ-(2,4-dinitrophenyl-ethylene diamine) (at 30°C in 100 mM Tris-HCl buffer pH 8.5); Periplaneta americana [Lopes 2006]
- 0.013 mM for o-aminobenzoyl-AGYRGAGQ-(2,4-dinitrophenyl-ethylene diamine) (at 30°C in 100 mM Tris-HCl buffer pH 8.5); Diatraea saccharalis [Lopes 2006]
- 0.013 mM for o-aminobenzoyl-AQGRGAGQ-(2,4-dinitrophenyl-ethylene diamine) (at 30°C in 100 mM Tris-HCl buffer pH 8.5); Musca domestica [Lopes 2006]
- 0.013 mM for o-aminobenzoyl-AVGRGAGQ-(2,4-dinitrophenyl-ethylene diamine) (at 30°C in 100 mM Tris-HCl buffer pH 8.5); Diatraea saccharalis [Lopes 2006]
- 0.013 mM for Pefachrome tPA (native enzyme); Rattus norvegicus [Reyda 2003]
- 0.0135 mM for N-carbobenzyloxy-Gly-Pro-Arg-p-nitroanilide (mutant enzyme R193G, in 50 mM Tricine, 10 mM CaCl2, pH 8.0 at 20°C); Homo sapiens [Toth 2007]
- 0.014 mM for benzoyl-Arg ethyl ester (pH 8.0, 25°C, isoenzyme aT-II); Engraulis japonicus [Ahsan 2001]
- 0.014 mM for o-aminobenzoyl-AMGRGAGQ-(2,4-dinitrophenyl-ethylene diamine) (at 30°C in 100 mM Tris-HCl buffer pH 8.5); Musca domestica [Lopes 2006]
- 0.0141 mM for benzyloxycarbonyl-Gly-Pro-Arg-4-methylcoumarin 7-amide (wild-type enzyme); Rattus norvegicus [Willett 1995]
- 0.0141 mM for Z-Gly-Pro-Arg-p-nitroanilide (mutant enzyme R193G/G142A, in 20 mM Tricine,10 mM CaCl2, at pH 8.0 and 20°C); Homo sapiens [Gombos 2008]
- 0.015 mM for acetyl-Ala-Val-(L-alpha-aminobutyryl)-Pro-Arg-4-nitroanilide; Bos taurus [Lesner 2001]
- 0.015 mM for N-benzyloxycarbonyl-Gly-Pro-Arg 4-nitroanilide (pH 7.1, 25°C); Gadus morhua [Stefansson 2010]
- 0.015 mM for o-aminobenzoyl-AGGRGAGQ-(2,4-dinitrophenyl-ethylene diamine) (at 30°C in 100 mM Tris-HCl buffer pH 8.5); Diatraea saccharalis [Lopes 2006]
- 0.015 mM for o-aminobenzoyl-AGGRGDGQ-(2,4-dinitrophenyl-ethylene diamine) (at 30°C in 100 mM Tris-HCl buffer pH 8.5); Periplaneta americana [Lopes 2006]
- 0.015 mM for o-aminobenzoyl-AGIRGAGQ-(2,4-dinitrophenyl-ethylene diamine) (at 30°C in 100 mM Tris-HCl buffer pH 8.5); Diatraea saccharalis [Lopes 2006]
- 0.015 mM for o-aminobenzoyl-AGMRGAGQ-(2,4-dinitrophenyl-ethylene diamine) (at 30°C in 100 mM Tris-HCl buffer pH 8.5); Musca domestica [Lopes 2006]
- 0.015 mM for o-aminobenzoyl-AGQRGAGQ-(2,4-dinitrophenyl-ethylene diamine) (at 30°C in 100 mM Tris-HCl buffer pH 8.5); Musca domestica [Lopes 2006]
- 0.015 mM for o-aminobenzoyl-AYGRGAGQ-(2,4-dinitrophenyl-ethylene diamine) (at 30°C in 100 mM Tris-HCl buffer pH 8.5); Musca domestica [Lopes 2006]
- 0.0153 mM for Nalpha-benzoyl-L-arginine ethyl ester (pH 8.0, 37°C); Bos taurus [Gardner 2013]
- 0.0159 mM for Abz-RGFK-EDDnp (pH 8.0, 25°C); Colossoma macropomum [Marcuschi 2010]
- 0.016 mM for o-aminobenzoyl-AGDRGAGQ-(2,4-dinitrophenyl-ethylene diamine) (at 30°C in 100 mM Tris-HCl buffer pH 8.5); Tenebrio molitor [Lopes 2006]
- 0.016 mM for o-aminobenzoyl-AGGKGAGQ-(2,4-dinitrophenyl-ethylene diamine) (at 30°C in 100 mM Tris-HCl buffer pH 8.5); Periplaneta americana [Lopes 2006]
- 0.016 mM for o-aminobenzoyl-ALGRGAGQ-(2,4-dinitrophenyl-ethylene diamine) (at 30°C in 100 mM Tris-HCl buffer pH 8.5); Musca domestica [Lopes 2006]
- 0.016 mM for o-aminobenzoyl-AMGRGAGQ-(2,4-dinitrophenyl-ethylene diamine) (at 30°C in 100 mM Tris-HCl buffer pH 8.5); Diatraea saccharalis [Lopes 2006]
- 0.0162 mM for benzyloxycarbonyl-Gly-Pro-Arg-4-methylcoumarin 7-amide (mutant enzyme E151Q); Rattus norvegicus [Willett 1995]
- 0.0163 mM for Abz-GRFK-EDDnp (pH 8.0, 25°C); Colossoma macropomum [Marcuschi 2010]
- 0.0163 mM for o-aminobenzoyl-AGTRGAGQ-(2,4-dinitrophenyl-ethylene diamine) (at 30°C in 100 mM Tris-HCl buffer pH 8.5); Musca domestica [Lopes 2006]
- 0.017 mM for 2-aminobenzoyl-AGHRGAGQ-(2,4-dinitrophenyl-ethylene diamine) (at 30°C in 100 mM Tris-HCl buffer pH 8.5); Diatraea saccharalis [Lopes 2006]
- 0.017 mM for 2-aminobenzoyl-AGMRGAGQ-(2,4-dinitrophenyl-ethylene diamine) (at 30°C in 100 mM Tris-HCl buffer pH 8.5); Diatraea saccharalis [Lopes 2006]
- 0.017 mM for acetyl-Ala-Val-(L-alpha-aminobutyryl)-Pro-Lys-4-nitroanilide; Bos taurus [Lesner 2001]
- 0.017 mM for benzyloxycarbonyl-Gly-Pro-Arg-p-nitroanilide (at 25°C); Gadus morhua [Asgeirsson 2006]
- 0.017 mM for o-aminobenzoyl-AEGRGAGQ-(2,4-dinitrophenyl-ethylene diamine) (at 30°C in 100 mM Tris-HCl buffer pH 8.5); Musca domestica [Lopes 2006]
- 0.017 mM for o-aminobenzoyl-AGNRGAGQ-(2,4-dinitrophenyl-ethylene diamine) (at 30°C in 100 mM Tris-HCl buffer pH 8.5); Musca domestica [Lopes 2006]
- 0.017 mM for tosyl-Arg methyl ester (alpha-trypsin); Bos taurus [Foucault 1974]
- 0.0172 mM for benzyloxycarbonylglycyl-L-prolyl-L-arginine-4-methylcoumaryl-7-amide (mutant L71Y, pH 8.0, 37°C); Streptomyces griseus [Uesugi 2011]
- 0.0175 mM for benzyloxycarbonylglycyl-L-prolyl-L-arginine-4-methylcoumaryl-7-amide (mutant Y71L, pH 8.0, 37°C); Streptomyces omiyaensis [Uesugi 2011]
- 0.0176 mM for Nalpha-benzyloxycarbonyl-Lys-p-nitrophenyl ester (in presence of 30% methanol); Bos taurus [Compton 1986]
- 0.0177 mM for benzyloxycarbonyl-Gly-Pro-Arg-4-methylcoumarin 7-amide (mutant enzyme N143H); Rattus norvegicus [Willett 1995]
- 0.0177 mM for benzyloxycarbonylglycyl-L-prolyl-L-arginine-4-methylcoumaryl-7-amide (wild-type enzyme, pH 8.0, 37°C); Streptomyces griseus [Uesugi 2011]
- 0.018 mM for 2-aminobenzoyl-AGGREAGQ-(2,4-dinitrophenyl-ethylene diamine) (pH 8.5, 30°C); Periplaneta americana [Marana 2002]
- 0.018 mM for MeOSuc-Ala-Arg 4-nitroanilide (pH 8.0, 25°C); Gadus morhua [Stefansson 2010]
- 0.018 mM for o-aminobenzoyl-AGKRGAGQ-(2,4-dinitrophenyl-ethylene diamine) (at 30°C in 100 mM Tris-HCl buffer pH 8.5); Diatraea saccharalis [Lopes 2006]
- 0.018 mM for o-aminobenzoyl-AGVRGAGQ-(2,4-dinitrophenyl-ethylene diamine) (at 30°C in 100 mM Tris-HCl buffer pH 8.5); Musca domestica [Lopes 2006]
- 0.0182 mM for benzyloxycarbonyl-Gly-Pro-Arg-4-methylcoumarin 7-amide (mutant enzyme E151H); Rattus norvegicus [Willett 1995]
- 0.0183 mM for Abz-RVFK-EDDnp (pH 8.0, 25°C); Colossoma macropomum [Marcuschi 2010]
- 0.019 mM for o-aminobenzoyl-AGDRGAGQ-(2,4-dinitrophenyl-ethylene diamine) (at 30°C in 100 mM Tris-HCl buffer pH 8.5); Diatraea saccharalis [Lopes 2006]
- 0.019 mM for o-aminobenzoyl-AGFRGAGQ-(2,4-dinitrophenyl-ethylene diamine) (at 30°C in 100 mM Tris-HCl buffer pH 8.5); Diatraea saccharalis [Lopes 2006]
- 0.019 mM for o-aminobenzoyl-AGVRGAGQ-(2,4-dinitrophenyl-ethylene diamine) (at 30°C in 100 mM Tris-HCl buffer pH 8.5); Diatraea saccharalis [Lopes 2006]
- 0.019 mM for o-aminobenzoyl-ASGRGAGQ-(2,4-dinitrophenyl-ethylene diamine) (at 30°C in 100 mM Tris-HCl buffer pH 8.5); Musca domestica [Lopes 2006]
- 0.0198 mM for N-carbobenzyloxy-Gly-Pro-Arg-p-nitroanilide (mutant enzyme R193A, in 50 mM Tricine, 10 mM CaCl2, pH 8.0 at 20°C); Homo sapiens [Toth 2007]
- 0.02 mM for benzoyl-L-arginine-p-nitroanilide (isozyme ST-1, at 5°C); Oncorhynchus keta [Toyota 2007]
- 0.02 mM for benzoyl-L-arginine-p-nitroanilide (isozyme ST-2, at 5°C); Oncorhynchus keta [Toyota 2007]
- 0.02 mM for benzoyl-L-arginine-p-nitroanilide (isozyme ST-3, at 15°C); Oncorhynchus keta [Toyota 2007]
- 0.02 mM for benzoyl-L-arginine-p-nitroanilide (isozyme ST-3, at 25°C); Oncorhynchus keta [Toyota 2007]
- 0.02 mM for benzoyl-L-arginine-p-nitroanilide (isozyme ST-3, at 5°C); Oncorhynchus keta [Toyota 2007]
- 0.02 mM for Tos-L-Arg-OMe (at 35°C); Bos taurus [Toyota 2007]
- 0.02 mM for Tos-L-Arg-OMe (isozyme ST-1, at 5°C); Oncorhynchus keta [Toyota 2007]
- 0.02 mM for Tos-L-Arg-OMe (isozyme ST-2, at 15°C); Oncorhynchus keta [Toyota 2007]
- 0.02 mM for Tos-L-Arg-OMe (isozyme ST-2, at 25°C); Oncorhynchus keta [Toyota 2007]
- 0.02 mM for Tos-L-Arg-OMe (isozyme ST-2, at 5°C); Oncorhynchus keta [Toyota 2007]
- 0.02 mM for Tos-L-Arg-OMe (isozyme ST-3, at 25°C); Oncorhynchus keta [Toyota 2007]
- 0.02 mM for Tos-L-Arg-OMe (isozyme ST-3, at 5°C); Oncorhynchus keta [Toyota 2007]
- 0.0203 mM for Z-Gly-Pro-Arg-p-nitroanilide (mutant enzyme R193G, in 20 mM Tricine,10 mM CaCl2, at pH 8.0 and 20°C); Homo sapiens [Gombos 2008]
- 0.0205 mM for factor Xa (mutant Y217E/P222K/Y224K/P225Y, pH 8.0, 25°C); Streptomyces griseus [Page 2006]
- 0.0213 mM for N-carbobenzyloxy-Gly-Pro-Arg-p-nitroanilide (mutant enzyme R193Y, in 50 mM Tricine, 10 mM CaCl2, pH 8.0 at 20°C); Homo sapiens [Toth 2007]
- 0.022 mM for o-aminobenzoyl-AGERGAGQ-(2,4-dinitrophenyl-ethylene diamine) (at 30°C in 100 mM Tris-HCl buffer pH 8.5); Musca domestica [Lopes 2006]
- 0.0222 mM for factor Xa (mutant G186K/G187Q/V188E/Y217E/P222K/Y224K/P225Y, pH 8.0, 25°C); Streptomyces griseus [Page 2006]
- 0.0229 mM for Pefachrome tPA (variant X99rT containing the 99-loop (Glu97,Tyr99) of factor Xa); Rattus norvegicus [Reyda 2003]
- 0.023 mM for o-aminobenzoyl-AGERGAGQ-(2,4-dinitrophenyl-ethylene diamine) (at 30°C in 100 mM Tris-HCl buffer pH 8.5); Diatraea saccharalis [Lopes 2006]
- 0.023 mM for o-aminobenzoyl-AGSRGAGQ-(2,4-dinitrophenyl-ethylene diamine) (at 30°C in 100 mM Tris-HCl buffer pH 8.5); Diatraea saccharalis [Lopes 2006]
- 0.023 mM for Pefachrome (pH 8.0, wild-type enzyme); Bos taurus [Rauh 2002]
- 0.0233 mM for o-aminobenzoyl-AGGKGAGQ-(2,4-dinitrophenyl-ethylene diamine) (at 30°C in 100 mM Tris-HCl buffer pH 8.5); Diatraea saccharalis [Lopes 2006]
- 0.024 mM for 2-aminobenzoyl-AGNRGAGQ-(2,4-dinitrophenyl-ethylene diamine) (at 30°C in 100 mM Tris-HCl buffer pH 8.5); Diatraea saccharalis [Lopes 2006]
- 0.024 mM for o-aminobenzoyl-AIGRGAGQ-(2,4-dinitrophenyl-ethylene diamine) (at 30°C in 100 mM Tris-HCl buffer pH 8.5); Musca domestica [Lopes 2006]
- 0.025 mM for o-aminobenzoyl-AGQRGAGQ-(2,4-dinitrophenyl-ethylene diamine) (at 30°C in 100 mM Tris-HCl buffer pH 8.5); Diatraea saccharalis [Lopes 2006]
- 0.0252 mM for N-carbobenzyloxy-Gly-Pro-Arg-p-nitroanilide (wild type enzyme, in 50 mM Tricine, 10 mM CaCl2, pH 8.0 at 20°C); Homo sapiens [Toth 2007]
- 0.0266 mM for Z-Gly-Pro-Arg-p-nitroanilide (mutant enzyme R193A, in 20 mM Tricine,10 mM CaCl2, at pH 8.0 and 20°C); Homo sapiens [Gombos 2008]
- 0.027 mM for MeOSuc-Ala-Ala-Ala-Arg 4-nitroanilide (pH 8.0, 25°C); Gadus morhua [Stefansson 2010]
- 0.027 mM for o-aminobenzoyl-AGARGAGQ-(2,4-dinitrophenyl-ethylene diamine) (at 30°C in 100 mM Tris-HCl buffer pH 8.5); Musca domestica [Lopes 2006]
- 0.027 mM for o-aminobenzoyl-AGSRGAGQ-(2,4-dinitrophenyl-ethylene diamine) (at 30°C in 100 mM Tris-HCl buffer pH 8.5); Musca domestica [Lopes 2006]
- 0.0274 mM for N-carbobenzyloxy-Gly-Pro-Arg-p-nitroanilide (mutant enzyme R193F, in 50 mM Tricine, 10 mM CaCl2, pH 8.0 at 20°C); Homo sapiens [Toth 2007]
- 0.0285 mM for Benzyloxycarbonyl-Lys methyl ester (gamma-trypsin); Bos taurus [Foucault 1974]
- 0.029 mM for o-aminobenzoyl-AGIRGAGQ-(2,4-dinitrophenyl-ethylene diamine) (at 30°C in 100 mM Tris-HCl buffer pH 8.5); Musca domestica [Lopes 2006]
- 0.029 mM for p-tosyl-L-Arg methyl ester; Gadus morhua [Asgeirsson 1989]
- 0.0298 mM for Z-Gly-Pro-Arg-p-nitroanilide (wild type enzyme, in 20 mM Tricine,10 mM CaCl2, at pH 8.0 and 20°C); Homo sapiens [Gombos 2008]
- 0.03 mM for benzoyl-L-arginine-p-nitroanilide (isozyme ST-1, at 15°C); Oncorhynchus keta [Toyota 2007]
- 0.03 mM for benzoyl-L-arginine-p-nitroanilide (isozyme ST-1, at 25°C); Oncorhynchus keta [Toyota 2007]
- 0.03 mM for benzoyl-L-arginine-p-nitroanilide (isozyme ST-2, at 15°C); Oncorhynchus keta [Toyota 2007]
- 0.03 mM for L-Phe-L-Val-L-Ile-N-(3-carbamoyl-4-nitrophenyl)-L-Arg-amide; Bos taurus [Zablotna 2004]
- 0.03 mM for Tos-L-Arg-OMe (isozyme ST-1, at 15°C); Oncorhynchus keta [Toyota 2007]
- 0.03 mM for Tos-L-Arg-OMe (isozyme ST-2, at 35°C); Oncorhynchus keta [Toyota 2007]
- 0.03 mM for Tos-L-Arg-OMe (isozyme ST-3, at 15°C); Oncorhynchus keta [Toyota 2007]
- 0.0305 mM for tert-butyloxycarbonyl-Phe-Ser-Arg-7-amido-4-methylcoumarin (pH 8.0, 30°C); Bos taurus [Erba 2000]
- 0.031 mM for benzoyl-Arg ethyl ester (pH 8.0, 25°C, isoenzyme aT-I); Engraulis japonicus [Ahsan 2001]
- 0.033 mM for benzoyl-Arg 4-nitroanilide (pH 8.0, 25°C, isoenzyme aT-II); Engraulis japonicus [Ahsan 2001]
- 0.033 mM for succinyl-Ala-Ala-Pro-Arg-p-nitroanilide (wild-type enzyme, pH 8); Rattus norvegicus [Chobert 1998]
- 0.034 mM for benzoyl-Arg-p-nitroanilide (at 25°C); Gadus morhua [Asgeirsson 2006]
- 0.034 mM for N-benzyloxycarbonyl-Gly-Pro-Arg 4-nitroanilide (pH 6.0, 25°C); Gadus morhua [Stefansson 2010]
- 0.0342 mM for Pefachrome (pH 8.0, mutant enzyme E97N/Y99L); Bos taurus [Rauh 2002]
- 0.036 mM for o-aminobenzoyl-AGDRGAGQ-(2,4-dinitrophenyl-ethylene diamine) (at 30°C in 100 mM Tris-HCl buffer pH 8.5); Musca domestica [Lopes 2006]
- 0.037 mM for benzoyl-Arg 4-nitroanilide (pH 8.0, 25°C, isoenzyme aT-I); Engraulis japonicus [Ahsan 2001]
- 0.037 mM for o-aminobenzoyl-AVGRGAGQ-(2,4-dinitrophenyl-ethylene diamine) (at 30°C in 100 mM Tris-HCl buffer pH 8.5); Musca domestica [Lopes 2006]
- 0.0387 mM for p-amidinophenyl acetate; Bos taurus [Tanizawa 1987]
- 0.04 mM for 2-aminobenzoyl-AGIRGAGQ-(2,4-dinitrophenyl-ethylene diamine) (pH 8.5, 30°C); Periplaneta americana [Marana 2002]
- 0.04 mM for benzoyl-L-arginine-p-nitroanilide (isozyme ST-2, at 25°C); Oncorhynchus keta [Toyota 2007]
- 0.04 mM for benzoyl-L-arginine-p-nitroanilide (isozyme ST-3, at 35°C); Oncorhynchus keta [Toyota 2007]
- 0.04 mM for Tos-L-Arg-OMe (isozyme ST-1, at 25°C); Oncorhynchus keta [Toyota 2007]
- 0.04 mM for Tos-L-Arg-OMe (isozyme ST-3, at 35°C); Oncorhynchus keta [Toyota 2007]
- 0.044 mM for L-Phe-L-Val-L-Pro-N-(3-carbamoyl-4-nitrophenyl)-L-Arg-amide; Bos taurus [Zablotna 2004]
- 0.044 mM for o-aminobenzoyl-AGARGAGQ-(2,4-dinitrophenyl-ethylene diamine) (at 30°C in 100 mM Tris-HCl buffer pH 8.5); Diatraea saccharalis [Lopes 2006]
- 0.0443 mM for Pefachrome (pH 8.0, mutant enzyme S190A); Bos taurus [Rauh 2002]
- 0.045 mM for o-aminobenzoyl-AAGRGAGQ-(2,4-dinitrophenyl-ethylene diamine) (at 30°C in 100 mM Tris-HCl buffer pH 8.5); Musca domestica [Lopes 2006]
- 0.0472 mM for Pefachrome tPA (variant X(99/175/190)rT containing the 99-loop the 175-loop (Ser172,Ser173, Phe174, Ile175) and Ala190 of factor Xa); Rattus norvegicus [Reyda 2003]
- 0.05 mM for benzoyl-L-arginine-p-nitroanilide (isozyme ST-2, at 35°C); Oncorhynchus keta [Toyota 2007]
- 0.05 mM for N-benzoyl-DL-arginine 4-nitroanilide (pH 8.0, 25°C); Gadus morhua [Stefansson 2010]
- 0.05 mM for Tos-L-Arg-OMe (isozyme ST-1, at 35°C); Oncorhynchus keta [Toyota 2007]
- 0.051 mM for Nalpha-benzoyl-L-Arg-4-nitroanilide (pH 8.0, 25°C); Sardinops caeruleus [Castillo-Yanez 2005]
- 0.057 mM for succinyl-Ala-Ala-Pro-Arg-p-nitroanilide (wild-type enzyme, pH 9); Rattus norvegicus [Chobert 1998]
- 0.06 mM for N-alpha-benzoyl-L-arginine-p-nitroanilide (isozyme TLE II, at 37°C, pH 8.0); Euphausia pacifica [Wu 2008]
- 0.06 mM for tosyl-Arg methyl ester (gamma-trypsin); Bos taurus [Foucault 1974]
- 0.064 mM for N-benzoyl-DL-arginine 4-nitroanilide (pH 8.0, 25°C); Sepia officinalis [Balti 2009]
- 0.067 mM for benzoyl-DL-Arg-4-nitroanilide (pH 7.6, 25°C); Cirrhinus mrigala [Khangembam 2015]
- 0.067 mM for tosyl-Gly-Pro-Arg-7-amido-4-methylcoumarin (pH 7.6, mutant enzyme T190P); Streptomyces griseus [Page 2003]
- 0.068 mM for Nalpha-benzoyl-DL-arginine 4-nitroanilide (pH 10.5, 25°C); Balistes capriscus [Jellouli 2009]
- 0.07 mM for benzoyl-L-arginine-p-nitroanilide (isozyme ST-1, at 35°C); Oncorhynchus keta [Toyota 2007]
- 0.07 mM for succinyl-Ala-Ala-Pro-Arg-7-amido-4-methylcoumarin (pH 8.0, 37°C, wild-type enzyme); Rattus norvegicus [Pal 2004]
- 0.077 mM for Nalpha-benzoyl-DL-Arg-p-nitroanilide; Gadus morhua [Asgeirsson 1989]
- 0.07744 mM for benzoyl-DL-Arg-7-amido-4-methylcoumarin (in 10 mM Tris, 20 mM CaCl2, pH 7.4, at 37°C); Homo sapiens [Chen 2009]
- 0.0788 mM for Z-Gly-Pro-Arg-p-nitroanilide (mutant enzyme R193G/G19A, in 20 mM Tricine,10 mM CaCl2, at pH 8.0 and 20°C); Homo sapiens [Gombos 2008]
- 0.08 mM for N-benzyloxycarbonyl-L-lysine benzyl ester (alpha-trypsin); Bos taurus [Foucault 1974]
- 0.08 mM for succinyl-Ala-Ala-Pro-Tyr-7-amido-4-methylcoumarin (pH 8.0, 37°C, mutant enzyme D189S/DELTA223); Rattus norvegicus [Pal 2004]
- 0.083 mM for Nalpha-benzoyl-DL-arginine-4-nitroanilide (isozyme trypsin B, pH 9.0, 25°C); Sardinella aurita [Ben Khaled 2011]
- 0.0844 mM for Pefachrome (pH 8.0, mutant enzyme E97N/Y99L/S190A); Bos taurus [Rauh 2002]
- 0.086 mM for Benzyloxycarbonyl-Lys-thiobenzyl ester (wild-type enzyme); Rattus norvegicus [Willett 1995]
- 0.087 mM for succinyl-Ala-Ala-Pro-Arg-p-nitroanilide (wild-type enzyme, pH 7); Rattus norvegicus [Chobert 1998]
- 0.09 mM for benzoyl-Arg ethyl ester (gamma-trypsin); Bos taurus [Foucault 1974]
- 0.09 mM for N-alpha-benzoyl-L-arginine-p-nitroanilide (isozyme TLE I, at 37°C, pH 8.0); Euphausia pacifica [Wu 2008]
- 0.096 mM for L-Phe-L-Val-L-Ile-N-(3-carbamoyl-4-nitrophenyl)-L-Lys-amide; Bos taurus [Zablotna 2004]
- 0.099 mM for succinyl-Ala-Ala-Pro-Arg-p-nitroanilide (wild-type enzyme, pH 10); Rattus norvegicus [Chobert 1998]
- 0.1 mM for Nalpha-benzoyl-DL-arginine-4-nitroanilide (isozyme trypsin C, pH 9.0, 25°C); Sardinella aurita [Ben Khaled 2011]
- 0.1 mM for succinyl-Ala-Ala-Pro-Lys-7-amido-4-methylcoumarin (pH 8.0, 37°C, wild-type enzyme); Rattus norvegicus [Pal 2004]
- 0.101 mM for succinyl-Ala-Ala-Pro-Lys-p-nitroanilide (wild-type enzyme, pH 9); Rattus norvegicus [Chobert 1998]
- 0.105 mM for succinyl-Ala-Ala-Pro-Lys-p-nitroanilide (wild-type enzyme, pH 8); Rattus norvegicus [Chobert 1998]
- 0.1115 mM for GERGFFYTPKT (pH 8.0, 37°C); Bos taurus [Gardner 2013]
- 0.115 mM for human M-proinsulin (pH 8.0, 37°C); Bos taurus [Gardner 2013]
- 0.12 mM for Insulin (pH 8.0, 37°C); Bos taurus [Gardner 2013]
- 0.12 mM for M-insulin (pH 8.0, 37°C); Bos taurus [Gardner 2013]
- 0.12 mM for tosyl-Arg methyl ester (free enzyme); Cambarus affinis [Kleine 1976]
- 0.125 mM for Benzyloxycarbonyl-Lys methyl ester (alpha-trypsin); Bos taurus [Foucault 1974]
- 0.125 mM for Nalpha-benzoyl-DL-arginine-4-nitroanilide (isozyme trypsin A, pH 9.0, 25°C); Sardinella aurita [Ben Khaled 2011]
- 0.13 mM for benzoyl-DL-Arg-4-nitroanilide (pH 8.0, 25°C); Pterygoplichthys disjunctivus [Villalba-Villalba 2013]
- 0.13 mM for N-benzoyl-DL-arginine 4-nitroanilide (pH 9.0, 25°C); Boops boops [Barkia 2009]
- 0.15 mM for Nalpha-4-tosyl-L-arginine methyl ester (pH 8.5, 45°C); Albatrossia pectoralis [Klomklao 2009]
- 0.156 mM for Nalpha-4-tosyl-L-arginine methyl ester (pH 8.5, 25°C); Mustelus mustelus [Bougatef 2010]
- 0.158 mM for N-benzoyl-DL-Arg-4-nitroanilide; Bos taurus [Zablotna 2004]
- 0.16 mM for benzoyl-DL-Arg-4-nitroanilide (pH 8.0, 50°C); Oreochromis niloticus [Unajak 2012]
- 0.166 mM for tosyl-Gly-Pro-Arg-7-amido-4-methylcoumarin (pH 7.6, mutant enzyme T190P); Streptomyces griseus [Page 2003]
- 0.168 mM for Nalpha-benzyloxycarbonyl-Lys-p-nitrophenyl ester (in presence of 50% methanol); Bos taurus [Compton 1986]
- 0.184 mM for succinyl-Ala-Ala-Pro-Lys-p-nitroanilide (wild-type enzyme, pH 10); Rattus norvegicus [Chobert 1998]
- 0.197 mM for Nalpha-benzoyl-DL-Arg-p-nitroanilide (cationic trypsin 1); Gallus gallus [Guyonnet 1999]
- 0.2 mM for benzoyl-L-arginine-p-nitroanilide (at 5°C); Bos taurus [Toyota 2007]
- 0.2 mM for N-alpha-p-tosyl-L-arginine methyl ester (trypsin B, at pH 8.0 and 30°C); Thunnus albacares [Klomklao 2006b]
- 0.2 mM for succinyl-Ala-Ala-Pro-Tyr-7-amido-4-methylcoumarin (pH 8.0, 37°C, wild-type enzyme); Rattus norvegicus [Pal 2004]
- 0.224 mM for tosyl-Gly-Pro-Arg-7-amido-4-methylcoumarin (pH 7.6, mutant enzyme T190V); Streptomyces griseus [Page 2003]
- 0.231 mM for tosyl-Gly-Pro-Arg-7-amido-4-methylcoumarin (pH 7.6, mutant enzyme T190V); Streptomyces griseus [Page 2003]
- 0.236 mM for acetyl-Ala-Val-(L-alpha-aminobutyryl)-Pro-Har-4-nitroanilide; Bos taurus [Lesner 2001]
- 0.24 mM for bovine serum albumin; Bos taurus [Venkatesh 1998]
- 0.24 mM for L-Phe-L-Val-L-Pro-N-(3-carbamoyl-4-nitrophenyl)-L-Lys-amide; Bos taurus [Zablotna 2004]
- 0.242 mM for acetyl-Ala-Val-(L-alpha-aminobutyryl)-Pro-Arg(NO2)-4-nitroanilide; Bos taurus [Lesner 2001]
- 0.244 mM for Nalpha-benzoyl-DL-Arg-p-nitroanilide (cationic trypsin 2); Gallus gallus [Guyonnet 1999]

References:
[Tanizawa 1987] Tanizawa, K.; Kanaoka, Y.; Lawson, W.B. Inverse substrates trypsin and trypsin-like enzymes (1987), Acc. Chem. Res., 20, 337-343.
[Asgeirsson 1989] Asgeirsson, B.; Fox, J.W.; Bjarnason, J.B. Purification and characterization of trypsin from the poikilotherm Gadus morhua (1989), Eur. J. Biochem., 180, 85-94.
[Compton 1986] Compton, P.D.; Coll, R.J.; Fink, A.L. Effects of methanol cryosolvents on the structural and catalytic properties of bovine trypsin (1986), J. Biol. Chem., 261, 1248-1252.
[Guyonnet 1999] Guyonnet, V.; Tluscik, F.; Long, P.L.; Polanowski, A.; Travis, J. Purification and partial characterization of the pancreatic proteolytic enzymes trypsin, chymotrypsin and elastase from the chicken (1999), J. Chromatogr., 852, 217-225.
[Olafson 1975] Olafson, R.W.; Smilie, L.B. Enzymic and physicochemical properties of Streptomyces griseus trypsin (1975), Biochemistry, 14, 1161-1167.
[Venkatesh 1998] Venkatesh, R.; Sundaram, P.V. Modulation of stability properties of bovine trypsin after in vitro structural changes with a variety of chemical modifiers (1998), Protein Eng., 11, 691-698.
[Willett 1995] Willett, W.S.; Gillmor, S.A.; Perona, J.J.; Flettrick, R.J.; Craik, C.S. Engineered metal regulation of trypsin specificity (1995), Biochemistry, 34, 2172-2180.
[Chobert 1998] Chobert, J.M.; Briant, L.; Leonil, J.; Molle, D.; Haertle, T. Engineering of trypsin and its impact on beta-casein processing (1998), Nahrung, 42, 135-138.
[Foucault 1974] Foucault, G.; Seydoux, F.; Yon, J. Comparative kinetic properties of alpha, beta and psi form of trypsin (1974), Eur. J. Biochem., 47, 295-302.
[Kleine 1976] Kleine, R.; Spangenberg, P.; Flemming, C. Herstellung and einige Eigenschaften von immobilisiertem Trypsin des Flusskrebses Cambarus affinis say (1976), Hoppe-Seyler's Z. Physiol. Chem., 357, 629-639.
[Pal 2004] Pal, G.; Patthy, A.; Antal, J.; Graf, L. Mutant rat trypsin selectively cleaves tyrosyl peptide bonds (2004), Anal. Biochem., 326, 190-199.
[Lesner 2001] Lesner, A.; Kupryszewski, G.; Rolka, K. Chromogenic substrates of bovine beta-trypsin: the influence of an amino acid residue in P1 position on their interaction with the enzyme (2001), Biochem. Biophys. Res. Commun., 285, 1350-1353.
[Marana 2002] Marana, S.R.; Lopes, A.R.; Juliano, L.; Juliano, M.A.; Ferreira, C.; Terra, W.R. Subsites of trypsin active site favor catalysis or substrate binding (2002), Biochem. Biophys. Res. Commun., 290, 494-497.
[Page 2003] Page, M.J.; Wong, S.L.; Hewitt, J.; Strynadka, N.C.; MacGillivray, R.T. Engineering the primary substrate specificity of Streptomyces griseus trypsin (2003), Biochemistry, 42, 9060-9066.
[Erba 2000] Erba, F.; Fiorucci, L.; Sommerhoff, C.P.; Coletta, M.; Ascoli, F. Kinetic and thermodynamic analysis of leech-derived tryptase inhibitor interaction with bovine tryptase and bovine trypsin (2000), Biol. Chem., 381, 1117-1122.
[Rauh 2002] Rauh, D.; Reyda, S.; Klebe, G.; Stubbs, M.T. Trypsin mutants for structure-based drug design: expression, refolding and crystallisation (2002), Biol. Chem., 383, 1309-1314.
[Reyda 2003] Reyda, S.; Sohn, C.; Klebe, G.; Rall, K.; Ullmann, D.; Jakubke, H.D.; Stubbs, M.T. Reconstructing the binding site of factor Xa in trypsin reveals ligand-induced structural plasticity (2003), J. Mol. Biol., 325, 963-977.
[Ahsan 2001] Ahsan, M.N.; Watabe, S. Kinetic and structural properties of two isoforms of trypsin isolated from the viscera of Japanese anchovy, Engraulis japonicus (2001), J. Protein Chem., 20, 49-58.
[Zablotna 2004] Zablotna, E.; Dysasz, H.; Lesner, A.; Jaskiewicz, A.; Kazmierczak, K.; Miecznikowska, H.; Rolka, K. A simple method for selection of trypsin chromogenic substrates using combinatorial chemistry approach (2004), Biochem. Biophys. Res. Commun., 319, 185-188.
[Page 2006] Page, M.J.; Bleackley, M.R.; Wong, S.; MacGillivray, R.T.; Di Cera, E. Conversion of trypsin into a Na(+)-activated enzyme (2006), Biochemistry, 45, 2987-2993.
[Castillo-Yanez 2005] Castillo-Yanez, F.J.; Pacheco-Aguilar, R.; Garcia-Carreno, F.L.; Navarrete-Del Toro, M.d. Isolation and characterization of trypsin from pyloric caeca of Monterey sardine Sardinops sagax caerulea (2005), Comp. Biochem. Physiol. B, 140B, 91-98.
[Gombos 2008] Gombos, L.; Kardos, J.; Patthy, A.; Medveczky, P.; Szilagyi, L.; Malnasi-Csizmadia, A.; Graf, L. Probing conformational plasticity of the activation domain of trypsin: the role of glycine hinges (2008), Biochemistry, 47, 1675-1684.
[Toyota 2007] Toyota, E.; Iyaguchi, D.; Sekizaki, H.; Itoh, K.; Tanizawa, K. Kinetic properties of three isoforms of trypsin isolated from the pyloric caeca of chum salmon (Oncorhynchus keta) (2007), Biol. Pharm. Bull., 30, 1648-1652.
[Wu 2008] Wu, Z.; Jiang, G.; Xiang, P.; Yang, D.; Wang, N. Purification and characterization of trypsin-like enzymes from North Pacific krill (Euphausia pacifica) (2008), Biotechnol. Lett., 30, 67-72.
[Klomklao 2006b] Klomklao, S.; Benjakul, S.; Visessanguan, W.; Kishimura, H.; Simpson, B.K.; Saeki, H. Trypsins from yellowfin tuna (Thunnus albacores) spleen: purification and characterization (2006), Comp. Biochem. Physiol. B Biochem. Mol. Biol., 144, 47-56.
[Asgeirsson 2006] Asgeirsson, B.; Cekan, P. Microscopic rate-constants for substrate binding and acylation in cold-adaptation of trypsin I from Atlantic cod (2006), FEBS Lett., 580, 4639-4644.
[Lopes 2006] Lopes, A.R.; Juliano, M.A.; Marana, S.R.; Juliano, L.; Terra, W.R. Substrate specificity of insect trypsins and the role of their subsites in catalysis (2006), Insect Biochem. Mol. Biol., 36, 130-140.
[Toth 2007] Toth, J.; Simon, Z.; Medveczky, P.; Gombos, L.; Jelinek, B.; Szilagyi, L.; Graf, L.; Malnasi-Csizmadia, A. Site directed mutagenesis at position 193 of human trypsin 4 alters the rate of conformational change during activation: role of local internal viscosity in protein dynamics (2007), Proteins, 67, 1119-1127.
[Chen 2009] Chen, N.; Zou, J.; Wang, S.; Ye, Y.; Huang, Y.; Gadda, G.; Yang, J.J. Designing protease sensors for real-time imaging of trypsin activation in pancreatic cancer cells (2009), Biochemistry, 48, 3519-3526.
[Marcuschi 2010] Marcuschi, M.; Esposito, T.S.; Machado, M.F.; Hirata, I.Y.; Machado, M.F.; Silva, M.V.; Carvalho, L.B.; Oliveira, V.; Bezerra, R.S. Purification, characterization and substrate specificity of a trypsin from the Amazonian fish tambaqui (Colossoma macropomum) (2010), Biochem. Biophys. Res. Commun., 396, 667-673.
[Stefansson 2010] Stefansson, B.; Helgadottir, L.; Olafsdottir, S.; Gudmundsdottir, A.; Bjarnason, J.B. Characterization of cold-adapted Atlantic cod (Gadus morhua) trypsin I--kinetic parameters, autolysis and thermal stability (2010), Comp. Biochem. Physiol. B, 155, 186-194.
[Barkia 2009] Barkia, A.; Bougatef, A.; Nasri, R.; Fetoui, E.; Balti, R.; Nasri, M. Trypsin from the viscera of Bogue (Boops boops): isolation and characterisation (2009), Fish Physiol. Biochem., 36, 893-902.
[Balti 2009] Balti, R.; Barkia, A.; Bougatef, A.; Ktari, N.; Nasri, M. A heat-stable trypsin from the hepatopancreas of the cuttlefish (Sepia officinalis): Purification and characterisation (2009), Food Chem., 113, 146-154.
[Jellouli 2009] Jellouli, K.; Bougatef, A.; Daassi, D.; Balti, R.; Barkia, A.; Nasri, M. New alkaline trypsin from the intestine of Grey triggerfish (Balistes capriscus) with high activity at low temperature: purification and characterisation (2009), Food Chem., 116, 644-650.
[Klomklao 2009] Klomklao, S.; Kishimura, H.; Benjakul, S. Trypsin from the pyloric ceca of pectoral rattail (Coryphaenoides pectoralis): purification and characterization (2009), J. Agric. Food Chem., 57, 7097-7103.
[Bougatef 2010] Bougatef, A.; Balti, R.; Nasri, R.; Jellouli, K.; Souissi, N.; Nasri, M. Biochemical properties of anionic trypsin acting at high concentration of NaCl purified from the intestine of a carnivorous fish: smooth hound (Mustelus mustelus) (2010), J. Agric. Food Chem., 58, 5763-5769.
[Uesugi 2011] Uesugi, Y.; Usuki, H.; Arima, J.; Iwabuchi, M.; Hatanaka, T. Molecular dissection of Streptomyces trypsin on substrate recognition (2011), Biochim. Biophys. Acta, 1814, 1295-1304.
[Ben Khaled 2011] Ben Khaled, H.; Jellouli, K.; Souissi, N.; Ghorbel, S.; Barkia, A.; Nasri, M. Purification and characterization of three trypsin isoforms from viscera of sardinelle (Sardinella aurita) (2011), Fish Physiol. Biochem., 37, 123-133.
[Gardner 2013] Gardner, Q.A.; Younas, H.; Akhtar, M. Studies on the regioselectivity and kinetics of the action of trypsin on proinsulin and its derivatives using mass spectrometry (2013), Biochim. Biophys. Acta, 1834, 182-190.
[Unajak 2012] Unajak, S.; Meesawat, P.; Paemanee, A.; Areechon, N.; Engkagul, A.; Kovitvadhi, U.; Kovitvadhi, S.; Rungruangsak-Torrissen, K.; Choowongkomon, K. Characterisation of thermostable trypsin and determination of trypsin isozymes from intestine of Nile tilapia (Oreochromis niloticus L.) (2012), Food Chem., 134, 1533-1541.
[Villalba-Villalba 2013] Villalba-Villalba, A.G.; Ramirez-Suarez, J.C.; Valenzuela-Soto, E.M.; Sanchez, G.G.; Ruiz, G.C.; Pacheco-Aguilar, R. Trypsin from viscera of vermiculated sailfin catfish, Pterygoplichthys disjunctivus, Weber, 1991: its purification and characterization (2013), Food Chem., 141, 940-945.
[Khangembam 2015] Khangembam, B.K.; Chakrabarti, R. Trypsin from the digestive system of carp Cirrhinus mrigala: purification, characterization and its potential application (2015), Food Chem., 175, 386-394.